Isopentenyl diphosphate biosynthesis via DXP pathway in Burkholderia vietnamiensis (strain G4 / LMG 22486) (Burkholderia cepacia (strain R1808))

Class: Isoprenoid biosynthesis

Sub-pathway: isopentenyl diphosphate from 1-deoxy-D-xylulose 5-phosphate
Step 1 of 6: 1-deoxy-D-xylulose 5-phosphate reductoisomerase, gene dxr (Bcep1808_1919), UniProt A4JF69, EC 1.1.1.267
  1-deoxy-D-xylulose 5-phosphate + NADPH + H(+) => 2-C-methyl-D-erythritol 4-phosphate + NADP(+) [RHEA:13717]
  Cofactors: Mg(2+), Mn(2+)
  Function: Catalyzes the NADPH-dependent rearrangement and reduction of 1-deoxy-D-xylulose-5-phosphate (DXP) to 2-C-methyl-D-erythritol 4-phosphate (MEP).
  Evidence for the pathway: by sequence model
Step 2 of 6: 2-C-methyl-D-erythritol 4-phosphate cytidylyltransferase, gene ispD (Bcep1808_1870), UniProt A4JF20, EC 2.7.7.60
  2-C-methyl-D-erythritol 4-phosphate + CTP + H(+) = 4-CDP-2-C-methyl-D-erythritol + diphosphate [RHEA:13429]
  Evidence for the pathway: by sequence model
Step 3 of 6: 4-diphosphocytidyl-2-C-methyl-D-erythritol kinase, gene ispE (Bcep1808_2906), UniProt A4JHZ4, EC 2.7.1.148
  4-CDP-2-C-methyl-D-erythritol + ATP = 4-CDP-2-C-methyl-D-erythritol 2-phosphate + ADP + H(+) [RHEA:18437]
  Evidence for the pathway: by sequence model
Step 4 of 6: 2-C-methyl-D-erythritol 2,4-cyclodiphosphate synthase, gene ispF (Bcep1808_1869), UniProt A4JF19, EC 4.6.1.12
  4-CDP-2-C-methyl-D-erythritol 2-phosphate = 2-C-methyl-D-erythritol 2,4-cyclic diphosphate + CMP [RHEA:23864]
  Cofactors: a divalent metal cation
  Evidence for the pathway: by sequence model
